# gba-4, Protein GBA-4 (Caenorhabditis elegans)

Lipid-related gene in the LIPID MAPS Proteome Database (LMP007981). Gene ID 177314. UniProt Q9UB00.

Synonyms: CELE_Y4C6B.6
EC Number: 3.2.1.45
Catalytic Activity: D-glucosyl-N-acylsphingosine + H(2)O = D- glucose + N-acylsphingosine.
Pathway: Lipid metabolism; sphingolipid metabolism.
Similarity: Belongs to the glycosyl hydrolase 30 family. {ECO:0000305}.
KEGG pathways: Lysosome; Metabolic pathways; Sphingolipid metabolism
GO function: glucosylceramidase activity (IEA)
GO process: carbohydrate metabolic process (IEA); sphingolipid metabolic process (IEA)
Domains: Glycoside hydrolase superfamily; Glycoside hydrolase, catalytic domain; Glycoside hydrolase, family 30; Glycosyl hydrolase, family 13, all-beta